Ras oncogenes: split personalities
Ras oncogenes: split personalities. Antoine E. Karnoub, et al. Nat Rev Mol Cell Biol. ;9(7):517-531. PMC3915522, F5

Ras proteins function as nucleotide-driven switches that relay extracellular cues to cytoplasmic signalling cascades. The binding of GTP to Ras proteins locks them in their active states, which enables high affinity interactions with downstream targets that are called effectors. Subsequently, a slow intrinsic GTPase activity cleaves off the γ-phosphate, leading to Ras functional inactivation and thus the termination of signalling. This on–off cycle is tightly controlled by GTPase-activating proteins (GAPs) and guanine-nucleotide exchange factors (GEFs). GAPs, such as p120GAP or neurofibromin (NF1), enhance the intrinsic GTPase activity and hence negatively regulate Ras protein function. Conversely, GEFs (also known as GTP-releasing proteins/factors, termed GRPs or GRFs), such as RasGRF and son of sevenless (SOS), catalyse nucleotide ejection and therefore facilitate GTP binding and protein activation. The classical view of Ras signalling depicts Ras activation and recruitment to the plasma membrane following receptor Tyr kinase (RTK) stimulation by growth factors (GF). Activated Ras engages effector molecules — belonging to multiple effector families — that initiate several signal-transduction cascades. Outputs shown represent the main thrusts of the indicated pathways. Ras activation can also occur in endomembrane compartments, namely the endoplasmic reticulum and the Golgi. Activating mutations in the different components of the Ras–Raf–mitogen-activated protein kinase (MAPK) pathway are associated with the indicated developmental disorders, suggesting that MAPK-signal antagonism might be a rational approach to manage certain cardio-facio-cutaneous (CFC) syndromes. AF-6, acute lymphoblastic leukaemia-1 fused gene on chromosome 6; CD1, cadherin domain-1; CDC42, cell division cycle-42; ELK, ETS-like protein; ERK, extracellular signal-regulated kinase; ETS, E26-transcription factor proteins; Ins(1,4,5)P3, inositol-1,4,5-trisphosphate; JNK, Jun N-terminal kinase; MEK, mitogen-activated protein kinase/ERK kinase; NF-κB, nuclear factor-κB; PI3K, phosphoinositide 3-kinase; PKB/C, protein kinase B/C; PLA/Cε/D, phospholipase A/Cε/D; RalBP1, Ral-binding protein-1; RASSF, Ras association domain-containing family; Rin1, Ras interaction/interference protein-1; SAPK, stress-activated protein kinase; SHP2, Src-homology-2 domain-containing protein Tyr phosphatase-2; TIAM1, T-cell lymphoma invasion and metastasis-1.

Candidate Homo sapiens genes, from OCR of the figure and alias matching: RINL, RIN1, RHO, RALBP1, CDC42
Candidate Mus musculus genes, from OCR of the figure and alias matching: Rinl, Rin1, Rho, Ralbp1, Cdc42
